# clostripain
KEGG ortholog K08587
Symbol: cloSI
EC: 3.4.22.8
